Reaction: H2O + 4-Guanidino-3-nitrobenzoic acid <-> Urea + 4-Amino-3-nitrobenzoic acid (SABIO-RK)

Rattus norvegicus: arginase (EC 3.5.3.1), Arg1 (P07824). Source: Synthesis and evaluation of alternative substrates for arginase (PMID 12020133).
  H2O + 4-Guanidino-3-nitrobenzoic acid => Urea + 4-Amino-3-nitrobenzoic acid; tissue liver; recombinant; pH 9; concentration(unknown compound) 0.0246 mg/ml, concentration(4-Guanidino-3-nitrobenzoic acid) 2e-05 to 0.0025 M, kcat 0.05833 ± 0.003333 s^-1, Km(4-Guanidino-3-nitrobenzoic acid) 7e-06 ± 2e-06 M, kcat/Km(4-Guanidino-3-nitrobenzoic acid) 8300 M^-1 s^-1